Pathway: Monoterpenoid biosynthesis
KEGG reference pathway map00902
Class: Metabolism > Metabolism of terpenoids and polyketides

Monoterpenoids (C10 terpenoids) are a group of terpenoids consisting of two isoprene units. They are derived from geranyl diphosphate (GPP). Most monoterpenoids are volatile oils with highly distinctive aromas and flavors, such as essential oils, turpentine, and oleoresins of coniferous plants. This map shows some examples. The monoterpene ketone l-menthone is specifically converted to l-menthol and d-neomenthol in mature peppermint leaves. The iridoids constitute a family of highly oxygenated monoterpenes, mixtures of which are present in many medicinal plants, such as valerian. They are derived from geraniol or nerol via oxidation of a terminal methyl group. The cyclopentane ring of loganin can itself be cleaved in a further P450-dependent step, leading to secologanin, which provides the carbon skeleton for many powerfully bioactive secondary metabolites of indole alkaloids.

Reactions:
* Geranyl diphosphate => (-)-endo-Fenchol. Reaction R02004: Geranyl diphosphate + H2O <=> (-)-endo-Fenchol + Diphosphate [EC 4.2.3.10]. Catalysed by (-)-endo-fenchol synthase (K15097).
* Geranyl diphosphate => Sabinene hydrate. Reaction R02006: Geranyl diphosphate + H2O <=> Sabinene hydrate + Diphosphate [EC 4.2.3.11]. Enzyme: 4.6.1.10 Transferred to.
* Geranyl diphosphate => (+)-Bornyl diphosphate. Reaction R02007: (+)-Bornyl diphosphate <=> Geranyl diphosphate [EC 5.5.1.8]. Catalysed by bornyl diphosphate synthase (K15098).
* (+)-Bornyl diphosphate => (+)-Borneol. Reaction R08529: (+)-Bornyl diphosphate + H2O <=> (+)-Borneol + Diphosphate [EC 3.1.7.3]. Enzyme: monoterpenyl-diphosphatase.
* (+)-Borneol => (+)-Camphor. Reaction R02944: (+)-Borneol + NAD+ <=> (+)-Camphor + NADH + H+ [EC 1.1.1.198]. Catalysed by (+)-borneol dehydrogenase (BDH, K29065).
* Geranyl diphosphate => Myrcene. Reaction R02009: Geranyl diphosphate <=> Myrcene + Diphosphate [EC 4.2.3.15]. Catalysed by myrcene/ocimene synthase (K12467); (-)-camphene/tricyclene/(4S)-limonene/myrcene synthase (TPS3, K21925). Genes: Arabidopsis TPS10, AT3G25810.
* Myrcene => (+)-Linalool. Reaction R09702: (+)-Linalool <=> Myrcene + H2O [EC 4.2.1.127]. Enzyme: linalool dehydratase.
* (+)-Linalool => Geraniol. Reaction R09708: Geraniol <=> (+)-Linalool [EC 5.4.4.4]. Enzyme: geraniol isomerase.
* Geraniol => (6E)-8-Hydroxygeraniol. Reaction R08785: Geraniol + [Reduced NADPH---hemoprotein reductase] + Oxygen <=> (6E)-8-Hydroxygeraniol + [Oxidized NADPH---hemoprotein reductase] + H2O [EC 1.14.14.83]. Catalysed by geraniol 8-hydroxylase (CYP76B6, G10H, K15099).
* (6E)-8-Hydroxygeraniol => (6E)-8-Oxogeranial. Reaction R08499: (6E)-8-Hydroxygeraniol + 2 NADP+ <=> (6E)-8-Oxogeranial + 2 NADPH + 2 H+ [EC 1.1.1.324]. Catalysed by 8-hydroxygeraniol dehydrogenase (K23232).
* (6E)-8-Oxogeranial <=> (S)-8-Oxocitronellyl enol. Reaction R12517: (6E)-8-Oxogeranial + NADH + H+ <=> (S)-8-Oxocitronellyl enol + NAD+ [EC 1.3.1.122]. Catalysed by (S)-8-oxocitronellyl enol synthase (CrISY, K20144).
* Reaction R12520: (S)-8-Oxocitronellyl enol <=> cis-trans-Nepetalactol [EC 5.5.1.34]. Catalysed by (+)-cis,trans-nepetalactol synthase (NEPS2, K23862); nepetalactol dehydrogenase / (+)-cis,trans-nepetalactol synthase (NEPS1, K23990).
* cis-trans-Nepetalactol => 7-Deoxyloganetic alcohol. Reaction R12231: cis-trans-Nepetalactol + [Reduced NADPH---hemoprotein reductase] + Oxygen <=> 7-Deoxyloganetic alcohol + [Oxidized NADPH---hemoprotein reductase] + H2O [EC 1.14.14.161]. Catalysed by nepetalactol monooxygenase (CYP76A26, K20618).
* 7-Deoxyloganetic alcohol => Iridotrial. Reaction R12253: 7-Deoxyloganetic alcohol + [Reduced NADPH---hemoprotein reductase] + Oxygen <=> Iridotrial + [Oxidized NADPH---hemoprotein reductase] + 2 H2O [EC 1.14.14.161]. Catalysed by nepetalactol monooxygenase (CYP76A26, K20618).
* Reaction R05090: Iridotrial <=> 7-Deoxyloganetin.
* 7-Deoxyloganetin => Deoxyloganin. Reaction R10835: UDP-glucose + 7-Deoxyloganetin <=> UDP + Deoxyloganin [EC 2.4.1.324]. Catalysed by 7-deoxyloganetin glucosyltransferase (UGT85A23_24, K21374).
* Deoxyloganin => Loganin. Reaction R03556: Deoxyloganin + [Reduced NADPH---hemoprotein reductase] + Oxygen <=> Loganin + [Oxidized NADPH---hemoprotein reductase] + H2O [EC 1.14.14.85]. Catalysed by 7-deoxyloganate 7-hydroxylase (CYP72A224, K23276).
* Loganin => Secologanin. Reaction R03555: Loganin + [Reduced NADPH---hemoprotein reductase] + Oxygen <=> Secologanin + [Oxidized NADPH---hemoprotein reductase] + 2 H2O [EC 1.14.19.62]. Catalysed by secologanin synthase (CYP72A1, K13400).
* Reaction R08500: Secologanin <=> Gentiopicrin.
* Iridotrial => 7-Deoxyloganetate. Reaction R12182: Iridotrial + [Reduced NADPH---hemoprotein reductase] + Oxygen <=> 7-Deoxyloganetate + [Oxidized NADPH---hemoprotein reductase] + H2O [EC 1.14.14.161]. Catalysed by nepetalactol monooxygenase (CYP76A26, K20618).
* 7-Deoxyloganetate => 7-Deoxyloganate. Reaction R10834: UDP-glucose + 7-Deoxyloganetate <=> UDP + 7-Deoxyloganate [EC 2.4.1.323]. Catalysed by 7-deoxyloganetic acid glucosyltransferase (UGT8, UGT709C2, K21373).
* 7-Deoxyloganate => Loganate. Reaction R05832: 7-Deoxyloganate + [Reduced NADPH---hemoprotein reductase] + Oxygen <=> Loganate + [Oxidized NADPH---hemoprotein reductase] + H2O [EC 1.14.14.85]. Catalysed by 7-deoxyloganate 7-hydroxylase (CYP72A224, K23276).
* Loganate => Loganin. Reaction R03554: S-Adenosyl-L-methionine + Loganate <=> S-Adenosyl-L-homocysteine + Loganin [EC 2.1.1.50]. Catalysed by loganate O-methyltransferase (LAMT, K28464).
* Loganate => Secologanate. Reaction R05833: Loganate + [Reduced NADPH---hemoprotein reductase] + Oxygen <=> Secologanate + [Oxidized NADPH---hemoprotein reductase] + 2 H2O [EC 1.14.19.62]. Catalysed by secologanin synthase (CYP72A1, K13400).
* Secologanate => Secologanin. Reaction R05834: S-Adenosyl-L-methionine + Secologanate <=> S-Adenosyl-L-homocysteine + Secologanin [EC 2.1.1.50]. Catalysed by loganate O-methyltransferase (LAMT, K28464).
* Reaction R05898: Loganate <=> 10-Deoxygeniposidic acid.
* Reaction R05899: 10-Deoxygeniposidic acid <=> Geniposidic acid.
* Reaction R05900: Geniposidic acid <=> Asperuloside.
* (6E)-8-Oxogeranial <=> (S)-8-Oxocitronellyl enol. Reaction R12518: (6E)-8-Oxogeranial + NADPH + H+ <=> (S)-8-Oxocitronellyl enol + NADP+ [EC 1.3.1.122]. Catalysed by (S)-8-oxocitronellyl enol synthase (CrISY, K20144).
* (+)-Linalool => (6E)-8-Hydroxylinalool. Reaction R09922: (+)-Linalool + [Reduced NADPH---hemoprotein reductase] + Oxygen <=> (6E)-8-Hydroxylinalool + [Oxidized NADPH---hemoprotein reductase] + H2O [EC 1.14.14.84]. Catalysed by linalool 8-monooxygenase (linC, CYP111A, K05525); (E)-8-carboxylinalool synthase (CYP76F14, K23810).
* (6E)-8-Hydroxylinalool => (6E)-8-Oxolinalool. Reaction R09924: (6E)-8-Hydroxylinalool + [Reduced NADPH---hemoprotein reductase] + Oxygen <=> (6E)-8-Oxolinalool + [Oxidized NADPH---hemoprotein reductase] + 2 H2O [EC 1.14.14.84]. Catalysed by linalool 8-monooxygenase (linC, CYP111A, K05525); (E)-8-carboxylinalool synthase (CYP76F14, K23810).
* Myrcene => (R)-Ipsdienol. Reaction R11055: Myrcene + [Reduced NADPH---hemoprotein reductase] + Oxygen <=> (R)-Ipsdienol + [Oxidized NADPH---hemoprotein reductase] + H2O [EC 1.14.14.31]. Catalysed by ipsdienol synthase (CYP9T2_3, K21069).
* (R)-Ipsdienol => Ipsdienone. Reaction R10918: (R)-Ipsdienol + NAD+ <=> Ipsdienone + NADH + H+ [EC 1.1.1.386]. Catalysed by ipsdienol dehydrogenase (IDOLDH, K20142).
* (R)-Ipsdienol => Ipsdienone. Reaction R10919: (R)-Ipsdienol + NADP+ <=> Ipsdienone + NADPH + H+ [EC 1.1.1.386]. Catalysed by ipsdienol dehydrogenase (IDOLDH, K20142).
* Geranyl diphosphate => (S)-Limonene. Reaction R02013: Geranyl diphosphate <=> (S)-Limonene + Diphosphate [EC 4.2.3.16]. Catalysed by (4S)-limonene synthase (K15088); (-)-camphene/tricyclene/(4S)-limonene/myrcene synthase (TPS3, K21925); (+)-alpha-terpineol/(4S)-limonene synthase (TPS1, K21926).
* (S)-Limonene => (-)-trans-Carveol. Reaction R02468: (S)-Limonene + Oxygen + [Reduced NADPH---hemoprotein reductase] <=> (-)-trans-Carveol + [Oxidized NADPH---hemoprotein reductase] + H2O [EC 1.14.14.51]. Catalysed by (S)-limonene 6-monooxygenase (CYP71D18, K07381).
* (-)-trans-Carveol => (-)-Carvone. Reaction R03114: (-)-trans-Carveol + NADP+ <=> (-)-Carvone + NADPH + H+ [EC 1.1.1.243]. Enzyme: carveol dehydrogenase.
* (S)-Limonene => (-)-trans-Isopiperitenol. Reaction R02469: (S)-Limonene + [Reduced NADPH---hemoprotein reductase] + Oxygen <=> (-)-trans-Isopiperitenol + [Oxidized NADPH---hemoprotein reductase] + H2O [EC 1.14.14.99]. Catalysed by (S)-limonene 3-monooxygenase (CYP71D13_15_95, K15089).
* (-)-trans-Isopiperitenol => (-)-Isopiperitenone. Reaction R03261: (-)-trans-Isopiperitenol + NAD+ <=> (-)-Isopiperitenone + NADH + H+ [EC 1.1.1.223]. Catalysed by isopiperitenol dehydrogenase (K15090).
* (-)-Isopiperitenone => (+)-cis-Isopulegone. Reaction R06417: (-)-Isopiperitenone + NADPH + H+ <=> (+)-cis-Isopulegone + NADP+ [EC 1.3.1.82]. Catalysed by (-)-isopiperitenone reductase (K15091).
* Reaction R06418: (+)-cis-Isopulegone <=> Pulegone.
* Pulegone => (-)-Menthone. Reaction R06419: Pulegone + NADPH + H+ <=> (-)-Menthone + NADP+ [EC 1.3.1.81]. Catalysed by (+)-pulegone reductase (K15092).
* (-)-Menthone => (-)-Menthol. Reaction R02177: (-)-Menthol + NADP+ <=> (-)-Menthone + NADPH + H+ [EC 1.1.1.207]. Catalysed by (-)-menthol dehydrogenase (K15094).
* (-)-Menthone => (+)-Neomenthol. Reaction R02548: (+)-Neomenthol + NADP+ <=> (-)-Menthone + NADPH + H+ [EC 1.1.1.208]. Catalysed by (+)-neomenthol dehydrogenase (K15095). Genes: Arabidopsis SDR2, SDR1.
* (-)-Menthone => (4R,7S)-7-Isopropyl-4-methyloxepan-2-one. Reaction R08925: (-)-Menthone + NADPH + H+ + Oxygen <=> (4R,7S)-7-Isopropyl-4-methyloxepan-2-one + NADP+ + H2O [EC 1.14.13.105]. Enzyme: monocyclic monoterpene ketone monooxygenase.
* Pulegone => (+)-Isomenthone. Reaction R06420: Pulegone + NADPH + H+ <=> (+)-Isomenthone + NADP+ [EC 1.3.1.81]. Catalysed by (+)-pulegone reductase (K15092).
* Pulegone => (+)-Menthofuran. Reaction R08923: Pulegone + [Reduced NADPH---hemoprotein reductase] + Oxygen <=> (+)-Menthofuran + [Oxidized NADPH---hemoprotein reductase] + 2 H2O [EC 1.14.14.143, 1.14.13.104]. Catalysed by (+)-menthofuran synthase (K15093).
* (S)-Limonene => (-)-Perillyl alcohol. Reaction R02470: (S)-Limonene + [Reduced NADPH---hemoprotein reductase] + Oxygen <=> (-)-Perillyl alcohol + [Oxidized NADPH---hemoprotein reductase] + H2O [EC 1.14.14.52]. Catalysed by (S)-limonene 7-monooxygenase (K07382).
* Geranyl diphosphate => (-)-alpha-Pinene. Reaction R05765: Geranyl diphosphate <=> (-)-alpha-Pinene + Diphosphate [EC 4.2.3.119]. Catalysed by (-)-alpha/(-)-beta-pinene synthase (AG3, K07384).
* Geranyl diphosphate => (-)-beta-Pinene. Reaction R05766: Geranyl diphosphate <=> (-)-beta-Pinene + Diphosphate [EC 4.2.3.120]. Catalysed by (-)-alpha/(-)-beta-pinene synthase (AG3, K07384); (-)-beta-pinene synthase (QH6, K22050).
* Geranyl diphosphate => (R)-Limonene. Reaction R06120: Geranyl diphosphate <=> (R)-Limonene + Diphosphate [EC 4.2.3.20]. Catalysed by (R)-limonene synthase (K15096).
* (R)-Limonene => (+)-trans-Carveol. Reaction R06119: (R)-Limonene + [Reduced NADPH---hemoprotein reductase] + Oxygen <=> (+)-trans-Carveol + [Oxidized NADPH---hemoprotein reductase] + H2O [EC 1.14.14.53]. Enzyme: (R)-limonene 6-monooxygenase.
* (+)-trans-Carveol => (+)-(S)-Carvone. Reaction R06117: (+)-trans-Carveol + NAD+ <=> (+)-(S)-Carvone + NADH + H+ [EC 1.1.1.275]. Enzyme: (+)-trans-carveol dehydrogenase.
* Geranyl diphosphate => (-)-alpha-Terpineol. Reaction R06421: Geranyl diphosphate + H2O <=> (-)-alpha-Terpineol + Diphosphate [EC 4.2.3.108, 4.2.3.111]. Catalysed by 1,8-cineole synthase (TPS-Cin, K07385); (-)-alpha-terpineol synthase (K18108). Genes: Arabidopsis TPS-CIN.
* Reaction R06422: (-)-alpha-Terpineol <=> 1,8-Cineole [EC 4.2.3.108]. Catalysed by 1,8-cineole synthase (TPS-Cin, K07385). Genes: Arabidopsis TPS-CIN.
* 1,8-Cineole => 6-endo-Hydroxycineole. Reaction R08784: 1,8-Cineole + Reduced flavodoxin + Oxygen <=> 6-endo-Hydroxycineole + Oxidized flavodoxin + H2O [EC 1.14.14.133, 1.14.13.156]. Catalysed by 1,8-cineole 2-endo-monooxygenase (P450cin, CYP176A1, K21120).
* 6-endo-Hydroxycineole => 6-Oxocineole. Reaction R02994: 6-endo-Hydroxycineole + NAD+ <=> 6-Oxocineole + NADH + H+ [EC 1.1.1.241]. Enzyme: 6-endo-hydroxycineole dehydrogenase.
* 6-Oxocineole => 1,6,6-Trimethyl-2,7-dioxabicyclo[3.2.2]nonan-3-one. Reaction R02995: 6-Oxocineole + Oxygen + NADPH + H+ <=> 1,6,6-Trimethyl-2,7-dioxabicyclo[3.2.2]nonan-3-one + NADP+ + H2O [EC 1.14.13.51]. Enzyme: 6-oxocineole dehydrogenase.
* Reaction R04578: 1,6,6-Trimethyl-2,7-dioxabicyclo[3.2.2]nonan-3-one <=> 4,5-Dihydro-5,5-dimethyl-4-(3-oxobutyl)furan-2(3H)-one. Non-enzymatic.
* Geranyl diphosphate => (+)-Linalool. Reaction R07631: Geranyl diphosphate + H2O <=> (+)-Linalool + Diphosphate [EC 4.2.3.25]. Catalysed by (3S)-linalool synthase (TPS14, K15086); S-linalool synthase (LIS, K22049). Genes: Arabidopsis TPS14.
* Geranyl diphosphate => (-)-Linalool. Reaction R07632: Geranyl diphosphate + H2O <=> (-)-Linalool + Diphosphate [EC 4.2.3.26]. Catalysed by (3R)-linalool synthase (K15087).
* (-)-Linalool => (6E)-8-Hydroxylinalool. Reaction R09923: (-)-Linalool + [Reduced NADPH---hemoprotein reductase] + Oxygen <=> (6E)-8-Hydroxylinalool + [Oxidized NADPH---hemoprotein reductase] + H2O [EC 1.14.14.84]. Catalysed by linalool 8-monooxygenase (linC, CYP111A, K05525); (E)-8-carboxylinalool synthase (CYP76F14, K23810).
* Geranyl diphosphate => Geraniol. Reaction R08396: Geranyl diphosphate + H2O <=> Geraniol + Diphosphate [EC 3.1.7.11, 3.1.7.3]. Catalysed by geranyl diphosphate diphosphatase (GES, K20979).
* Geranyl diphosphate => (+)-3-Carene. Reaction R09963: Geranyl diphosphate <=> (+)-3-Carene + Diphosphate [EC 4.2.3.107]. Catalysed by (+)-car-3-ene synthase (K21938).
* Geranyl diphosphate => (+)-Camphene. Reaction R09971: Geranyl diphosphate <=> (+)-Camphene + Diphosphate [EC 4.2.3.116]. Enzyme: (+)-camphene synthase.
* Geranyl diphosphate => (-)-Camphene. Reaction R09972: Geranyl diphosphate <=> (-)-Camphene + Diphosphate [EC 4.2.3.117]. Catalysed by (-)-camphene/tricyclene/(4S)-limonene/myrcene synthase (TPS3, K21925); (-)-camphene synthase (AG6, K22208).
* Geranyl diphosphate => Geranyl phosphate. Reaction R11551: Geranyl diphosphate + H2O <=> Geranyl phosphate + Orthophosphate [EC 3.6.1.68]. Catalysed by geranyl diphosphate phosphohydrolase (NUDX1, K20986).
* Geranyl phosphate => Geraniol. Reaction R11552: Geranyl phosphate + H2O <=> Geraniol + Orthophosphate.

Related pathways:
* Terpenoid backbone biosynthesis (map00900)
* Indole alkaloid biosynthesis (map00901)
* Limonene degradation (map00903)
* Pinene, camphor and geraniol degradation (map00907)

Cross-references:
* GO: 0016099

References:
* Davis EM et al. Monoterpene metabolism. Cloning, expression, and characterization of menthone reductases from peppermint. Plant Physiol 137:873-81 (2005) doi:10.1104/pp.104.053306
* Duetz WA et al. Biotransformation of D-limonene to (+) trans-carveol by toluene-grown Rhodococcus opacus PWD4 cells. Appl Environ Microbiol 67:2829-32 (2001) doi:10.1128/AEM.67.6.2829-2832.2001
* Chen F et al. Characterization of a root-specific Arabidopsis terpene synthase responsible for the formation of the volatile monoterpene 1,8-cineole. Plant Physiol 135:1956-66 (2004) doi:10.1104/pp.104.044388
* Trudgill PW. Microbial metabolism of monoterpenes--recent developments. Biodegradation 1:93-105 (1990) PMID:1368150
* Ikeda H et al. Acyclic monoterpene primary alcohol:NADP+ oxidoreductase of Rauwolfia serpentina cells: the key enzyme in biosynthesis of monoterpene alcohols. J Biochem 109:341-7 (1991) PMID:1864846
* Yamamoto H et al. Secologanin synthase which catalyzes the oxidative cleavage of loganin into secologanin is a cytochrome P450. Phytochemistry 53:7-12 (2000) doi:10.1016/S0031-9422(99)00471-9
* Katano N et al. 7-Deoxyloganin 7-hydroxylase in Lonicera japonica cell cultures. Phytochemistry 58:53-8 (2001) doi:10.1016/S0031-9422(01)00181-9
* PubMed ids linked to this entry: 10656401, 11375201, 11524113, 1368150, 15299125, 15728344, 1864846
